Upregulated genes involved in cell cycle regulated processes at 7 days after a single dose of 2 Gy X-rays
Differential Impact of Single-Dose Fe Ion and X-Ray Irradiation on Endothelial Cell Transcriptomic and Proteomic Responses. Bjorn Baselet, et al. Front Pharmacol. 2017;8:570. PMC5622284, F2

Upregulated genes involved in cell cycle regulated processes at 7 days after a single dose of 2 Gy X-rays. Arborescence diagram indicates cell cycle pathway with the identified upregulated genes indicated in green. Pathway diagram was adapted from Wikipathways and modified with Pathvisio. Changes are shown compared to gene expression in sham irradiated cells (N = 3, n = 12).

Text mining of the figure suggests these Homo sapiens genes: BUB1, SMC1A, ARF1, BUB3, MPEG1, EP300, TGFB1, MDM2, ATR, PRKDC, ATM, PTTG2, SMAD4, SKP2, YWHAB, YWHAE, YWHAG, APC, UBE2S, YWHAH, YWHAQ, PCNA, YWHAZ, AURKA, HMGA2, CCNE2, CCNA1, CCND3, CCNB1, CCND2, CCNB2, CCNH, CCNB3, CCNA2, PLK1, CKS2, ABL1, RBL1, MCM2, MCM3, ORC2, ORC3, HDAC1, E2F1, HDAC2, E2F2, E2F6, HDAC3, HDAC7, E2F3, MEN1, POLA2, HDAC4, E2F4, UBE2F, TFDP1, CDC7, SPAG5, ANLN, NCAPH, NDC1, MYBL2
Text mining of the figure suggests these Mus musculus genes: Bub1, Smc1a, Arf1, Bub3, Mpeg1, Ep300, Tgfb1, Mdm2, Atr, Prkdc, Atm, Smad4, Skp2, Ps, Ywhab, Ywhae, Ywhag, Apc, Ube2s, Ywhah, Ywhaq, Pcna, Ywhaz, Aurka, Hmga2, Ccne2, Ccna1, Ccnd3, Ccnb1, Ccnd2, Ccnb2, Ccnh, Ccnb3, Ccna2, Plk1, Cks2, Abl1, Rbl1, Mcm2, Mcm3, Mcm7, Orc2, Orc3, Hdac1, E2f1, Hdac2, E2f2, E2f6, Hdac3, Hdac7, E2f3, Men1, Pola2, Hdac4, E2f4, Ube2f, Tfdp1, Cdc7, Spag5, Anln, Ncaph, Ndc1, Mybl2
